Organism: Homo sapiens
Source: HGNC, mainclass

Members (6):
- GCGR, GHRHR, GIPR, GLP1R, GLP2R, SCTR

Category: Glucagon receptor family